meromycolic acid enoyl-[acyl-carrier protein] reductase
KEGG ortholog K11611
Symbol: inhA
EC: 1.3.1.118

Reactions catalysed
Meromycolyl-[acyl-carrier protein] + NAD+ <=> trans-Delta2-Meromycolyl-[acyl-carrier protein] + NADH + H+ (R12236)
Long-chain acyl-[acyl-carrier protein] + NAD+ <=> Long-chain trans-2-enoyl-[acyl-carrier protein] + NADH + H+ (R13261)
Very-long-chain acyl-[acyl-carrier protein] + NAD+ <=> Very-long-chain trans-2-enoyl-[acyl-carrier protein] + NADH + H+ (R13265)
Ultra-long-chain mono-unsaturated acyl-[acyl-carrier protein] + NAD+ <=> Ultra-long-chain mono-unsaturated trans-2-enoyl-[acyl-carrier protein] + NADH + H+ (R13269)
Ultra-long-chain di-unsaturated acyl-[acyl-carrier protein] + NAD+ <=> Ultra-long-chain di-unsaturated trans-2-enoyl-[acyl-carrier protein] + NADH + H+ (R13273)

Pathways
Mycolic acid biosynthesis (map00074)
Metabolic pathways (map01100)
Biosynthesis of secondary metabolites (map01110)

Modules
Meromycolic acid biosynthesis, initiation and elongation FAS II (KasA) (M00885)
Meromycolic acid biosynthesis, initiation and elongation FAS II (KasA and KasB) (M00886)

Functional classification
KEGG Orthology (KO) > Brite Hierarchies > Protein families: metabolism > Lipid biosynthesis proteins
Enzymes > 1. Oxidoreductases > 1.3  Acting on the CH-CH group of donors > 1.3.1  With NAD+ or NADP+ as acceptor > 1.3.1.118  meromycolic acid enoyl-[acyl-carrier-protein] reductase
Lipid biosynthesis proteins > Fatty acid synthase > Component type

Genes in model organisms
Mycobacterium tuberculosis H37Rv: inhA

Cross-references
COG: COG0623

References
Banerjee A et al. inhA, a gene encoding a target for isoniazid and ethionamide in Mycobacterium tuberculosis. Science 263:227-30 (1994) PMID:8284673
Gurvitz A et al. Function of heterologous Mycobacterium tuberculosis InhA, a type 2 fatty acid synthase enzyme involved in extending C20 fatty acids to C60-to-C90 mycolic acids, during de novo lipoic acid synthesis in Saccharomyces cerevisiae. Appl Environ Microbiol 74:5078-85 (2008) doi:10.1128/AEM.00655-08
